Pathway: 7-cyano-7-deazaguanine biosynthesis
Organism: Clostridium kluyveri (strain NBRC 12016)

Class: Purine metabolism

Member: 7-cyano-7-deazaguanine synthase, gene queC (CKR_0369), UniProt B9DYU5, EC 6.3.4.20
  7-carboxy-7-carbaguanine + NH4(+) + 2 ATP => 7-cyano-7-carbaguanine + 2 AMP + 2 diphosphate + 2 H(+) [RHEA:27982]
  7-carboxy-7-carbaguanine + ATP + H(+) => 7-carboxyadenylyl-7-carbaguanine + diphosphate [RHEA:85175]
  7-carboxyadenylyl-7-carbaguanine + NH4(+) => 7-amido-7-carbaguanine + AMP + 2 H(+) [RHEA:85179]
  7-amido-7-carbaguanine + ATP => 7-iminomethyladenylyl-7-carbaguanine + diphosphate [RHEA:85183]
  7-iminomethyladenylyl-7-carbaguanine => 7-cyano-7-carbaguanine + AMP + H(+) [RHEA:85187]
  Cofactors: Zn(2+)
  Function: Catalyzes the ATP-dependent conversion of 7-carboxy-7-deazaguanine (CDG) to 7-cyano-7-deazaguanine (preQ(0)).
  Evidence for the pathway: by sequence model
